Littorine + [Reduced NADPH---hemoprotein reductase] + Oxygen <=> 3-Hydroxylittorine + [Oxidized NADPH---hemoprotein reductase] + H2O
KEGG reaction R13503

[Equation]
Littorine + [Reduced NADPH---hemoprotein reductase] + Oxygen <=> 3-Hydroxylittorine + [Oxidized NADPH---hemoprotein reductase] + H2O

[Compounds]
  H2O (C00001, H2O)
  Oxygen (C00007, O2)
  [Reduced NADPH---hemoprotein reductase] (C03024)
  [Oxidized NADPH---hemoprotein reductase] (C03161)
  Littorine (C10860, C17H23NO3)
  3-Hydroxylittorine (C23043)

[Enzymes]
  littorine mutase (EC 1.14.14.195)

[Comment]
  the first step of two-step reaction (see R12954, R13503+R13504)
